# hsa-let-7g-3p

Organism: Homo sapiens
Source: DIANA-TarBase

Experimentally supported targets (157):
ABHD17C ACSL3 ACTB ADCYAP1 AFF4 AMBRA1 ANKRD52 AP2A1 APEX1 APLP2 APP ARF6 ARHGAP5 ARID3A ARL6IP1 ARNT2 ATP2B1 ATP6V1G1 CADM1 CAP1 CCN1 CDK14 CDKN1A CEMIP CFAP210
CHD7 CLASRP CLPX COPA CORO1C CPSF2 CREB1 CTCF CYB5R3 DCUN1D1 DDR2 DEPDC5 DGCR2 DGKD E2F3 EEA1 EI24 ELF1 ELOF1 ENTREP3 EP400 EPB41L5 EPS8 EXOC1 EXTL2
FBXL16 FBXO21 FGF2 FLNA FMNL3 FST FYCO1 G2E3 GNA13 GRB10 GSN HAS2 HAT1 HLTF HMGB2 HNRNPC HVCN1 IKZF2 INHBA INPP5A INSIG2 JAM3 LDLR LMO2 LNPEP
LRIG1 LRRC57 LYRM2 MAGED2 MAP1LC3B MAPK6 MARCHF7 MCL1 MDH1 MOSPD1 MTF2 MTMR12 MYL12B MYL6B MYO1E NBR1 NCOA5 NFE2L1 NFKBIA NR3C1 NXT1 PALM2AKAP2 PARD6B PAXBP1 PCSK1
PHF13 PLEKHB2 POGZ POLE3 POMP PRMT5 PSMB3 PSME4 PTGES3 PTK2 PTPN1 PUM1 RAB3C RAC1 RAMAC RAPH1 RBM27 RPL19 RRM1 SAMD4B SCAF8 SEC23IP SGMS1 SLAIN2 SLC11A2
SLC2A3 SLC38A2 SLC7A11 SPARC SRSF4 STARD7 SYNGAP1 TGFBR2 TIMP2 TJP1 TP53BP2 TP53INP1 TRIM33 TRIM44 TUBB4B TVP23B UBE2G1 USP11 USP2 VDAC1 VPS13D WIZ WWC2 YAP1 YTHDF3
ZBTB44 ZFYVE21 ZMAT2 ZMIZ1 ZNF217 ZNF451 ZNF514
